MNXR153638: Alpha-(1,3)-fucosyltransferase

Reaction: GDP (MNXM1103285) + a neolactoside IV(3)-alpha-NeuNAc,III(3)-alpha-Fuc-nLc4Cer(d18:1(4E)) (MNXM41517) = GDP-L-fucose (MNXM1364175) + Alpha-N-acetylneuraminosyl-(2->3)-beta-D-galactosyl-(1->4)-N-acetyl-beta-D-glucosaminyl-(1->3)-beta-D-galactosyl-(1->4)-beta-D-glucosylceramide(1-) (MNXM734672)
Not balanced or not checked.
Compounds:
- GDP (MNXM1103285; chebi:58189), C10H12N5O11P2, charge -3, SMILES NC1=NC2=C(N=CN2[C@@H]2O[C@H](COP(=O)([O-])OP(=O)([O-])[O-])[C@@H](O)[C@H]2O)C(=O)N1
- a neolactoside IV(3)-alpha-NeuNAc,III(3)-alpha-Fuc-nLc4Cer(d18:1(4E)) (MNXM41517; chebi:144418), C62H105N3O35*, charge -1, SMILES [*]C(=O)N[C@@H](CO[C@@H]1O[C@H](CO)[C@@H](O[C@@H]2O[C@H](CO)[C@H](O)[C@H](O[C@@H]3O[C@H](CO)[C@@H](O[C@@H]4O[C@H](CO)[C@H](O)[C@H](O[C@]5(C(=O)[O-])C[C@H](O)[C@@H](NC(C)=O)[C@H]([C@H](O)[C@H](O)CO)O5)[C@H]4O)[C@H](O[C@@H]4O[C@@H](C)[C@@H](O)[C@@H](O)[C@@H]4O)[C@H]3NC(C)=O)[C@H]2O)[C@H](O)[C@H]1O)[C@H](O)/C=C/CCCCCCCCCCCCC
- GDP-L-fucose (MNXM1364175; chebi:17009), C16H25N5O15P2, charge 0, SMILES C[C@@H]1OC(OP(=O)(O)OP(=O)(O)OC[C@H]2O[C@@H](N3C=NC4=C3N=C(N)NC4=O)[C@H](O)[C@@H]2O)[C@@H](O)[C@H](O)[C@@H]1O
- Alpha-N-acetylneuraminosyl-(2->3)-beta-D-galactosyl-(1->4)-N-acetyl-beta-D-glucosaminyl-(1->3)-beta-D-galactosyl-(1->4)-beta-D-glucosylceramide(1-) (MNXM734672; biggM:acngal14acglcgalgluside_cho)
EC numbers: 2.4.1.152 (4-galactosyl-N-acetylglucosaminide 3-alpha-L-fucosyltransferase)

The same reaction in each source database:
- BiGG FUT92g_cho (Alpha-(1,3)-fucosyltransferase): GDP C10H12N5O11P2 + H+ + IV3-a-NeuAc,III3-a-Fuc-nLc4Cer = GDP-L-fucose + Alpha-N-acetylneuraminosyl-(2->3)-beta-D-galactosyl-(1->4)-N-acetyl-beta-D-glucosaminyl-(1->3)-beta-D-galactosyl-(1->4)-beta-D-glucosylceramide(1-)
